KDR: innate immunity interactions
Curated in InnateDB. Organism: Homo sapiens.

- KDR interacts with IQGAP1 (physical association). anti bait coimmunoprecipitation, endothelial cell, umbilical vein endothelial cell line, PMID 15217908; affinity chromatography technology, PMID 19050761
- KDR physically interacts with STAT1 (physical interaction). coimmunoprecipitation, B cell, peripheral blood mononuclear cell, PMID 15703780
- KDR physically interacts with STAT3 (physical interaction). coimmunoprecipitation, B cell, peripheral blood mononuclear cell, PMID 15703780